MNXR201099: reaction in the MetaNetX namespace

Reaction: (3R,6R)-3-hydroxy-10'-apo-alpha-carotenal (MNXM1129873) + (3R)-hydroxy-beta-ionone (MNXM1370186) = lutein (MNXM1371524) + O2 (MNXM735438)
Mass and charge balanced.
Compounds:
- (3R,6R)-3-hydroxy-10'-apo-alpha-carotenal (MNXM1129873; chebi:177903), C27H36O2, charge 0, SMILES CC1=C[C@H](O)CC(C)(C)[C@H]1/C=C/C(C)=C/C=C/C(C)=C/C=C/C=C(C)/C=C/C=O
- (3R)-hydroxy-beta-ionone (MNXM1370186; chebi:53173), C13H20O2, charge 0, SMILES CC(=O)/C=C/C1=C(C)C[C@@H](O)CC1(C)C
- lutein (MNXM1371524; chebi:28838), C40H56O2, charge 0, SMILES CC1=C[C@H](O)CC(C)(C)[C@H]1/C=C/C(C)=C/C=C/C(C)=C/C=C/C=C(C)/C=C/C=C(C)/C=C/C1=C(C)C[C@@H](O)CC1(C)C
- O2 (MNXM735438; chebi:15379), O2, charge 0, SMILES O=O

The same reaction in each source database:
- Rhea 68432: lutein + O2 = (3R,6R)-3-hydroxy-10'-apo-alpha-carotenal + (3R)-hydroxy-beta-ionone
